Curated chemical-gene interactions, Comparative Toxicogenomics Database
Organism: Oncorhynchus mykiss

The compound results in increased expression of mRNA:
- IGF1, IGFRIB, MC2R, NR3C1, STAR, TRDMT1 (PMID 29906393)
- GH2, GHR1 (PMID 25667994)

The compound results in decreased expression of mRNA:
- IGF1, IGF1R, IGF2, IGF2R (PMID 20505776)
- IGFRIB, THRB (PMID 25667994)
- IL1B (PMID 33542403)

The compound affects the expression of mRNA:
- CYP11A1, STAR (PMID 26398930)
- IGF1R, MRB (PMID 29906393)
- TR-ALPHA (PMID 25667994)

The compound binds to protein:
- ESR1 (PMID 11162928)
- SHBG (PMID 11792437)

The compound results in increased expression of protein:
- NR3C1, NR3C2 (PMID 26398930)

Interactions in context:
- the compound binds to and results in increased activity of ESR1 protein (PMID 12206426)
- the compound promotes the reaction [lipopolysaccharide, Escherichia coli O111 B4 results in increased expression of IL10 mRNA] (PMID 33542403)

Effects on cell and tissue processes:
- [the compound co-treated with Ethinyl Estradiol co-treated with 6,7-dihydro-1,1,2,3,3-pentamethyl-4-(5H)indanone co-treated with galaxolide] results in increased cell death, in Gonads, Cell Line (PMID 22718253)
- the compound results in increased cell death, in Gonads, Cell Line (PMID 22718253)
- [Ethinyl Estradiol co-treated with the compound] results in increased cell death, in Gonads, Cell Line (PMID 22718253)
- [the compound co-treated with Ethinyl Estradiol co-treated with 6,7-dihydro-1,1,2,3,3-pentamethyl-4-(5H)indanone co-treated with galaxolide] results in decreased cell growth, in Gonads, Cell Line (PMID 22718253)
- the compound results in decreased cell growth, in Gonads, Cell Line (PMID 22718253)
- [Ethinyl Estradiol co-treated with the compound] results in decreased cell growth, in Gonads, Cell Line (PMID 22718253)
- the compound inhibits the reaction [[lipopolysaccharide, Escherichia coli O111 B4 results in increased leukocyte activation] which results in increased phagocytosis], in Head Kidney, Leukocytes (PMID 33542403)
- the compound promotes the reaction [[lipopolysaccharide, Escherichia coli O111 B4 results in increased leukocyte activation] which results in increased expression of IL10 mRNA], in Head Kidney, Leukocytes (PMID 33542403)
- the compound promotes the reaction [[[lipopolysaccharide, Escherichia coli O111 B4 results in increased leukocyte activation] which results in increased reactive oxygen species metabolic process] which results in increased abundance of Reactive Oxygen Species], in Head Kidney, Leukocytes (PMID 33542403)
- the compound results in decreased multicellular organismal response to stress, in Head Kidney (PMID 29906393)
- the compound results in decreased multicellular organismal response to stress, in Plasma (PMID 29906393)
- [the compound results in decreased multicellular organismal response to stress] which results in decreased abundance of Hydrocortisone, in Plasma (PMID 29906393)
- [the compound results in decreased multicellular organismal response to stress] which results in increased abundance of Lactic Acid, in Plasma (PMID 29906393)
- the compound results in decreased phagocytosis, in Head Kidney, Leukocytes (PMID 33542403)
- the compound results in increased reactive oxygen species biosynthetic process, in Gonads, Cell Line (PMID 22718253)
- [Ethinyl Estradiol co-treated with the compound] results in increased reactive oxygen species biosynthetic process, in Gonads, Cell Line (PMID 22718253)
- the compound affects reactive oxygen species metabolic process, in Head Kidney, Leukocytes (PMID 33542403)
- [the compound affects reactive oxygen species metabolic process] which results in increased abundance of Reactive Oxygen Species, in Head Kidney, Leukocytes (PMID 33542403)

Compound: bisphenol A (MeSH C006780)
